Multifaceted ATPase Inhibitory Factor 1 (IF1) in Energy Metabolism Reprogramming and Mitochondrial Dysfunction: A New Player in Age-Associated Disorders?
The Multifaceted ATPase Inhibitory Factor 1 (IF1) in Energy Metabolism Reprogramming and Mitochondrial Dysfunction: A New Player in Age-Associated Disorders?. Emilia Gore, et al. Antioxid Redox Signal.  August 2022;37(4-6):370-393. PMC9398489, F3

IF1-mediated ROS signaling in nuclear reprogramming and tumor development. Metabolic reprogramming from OXPHOS to aerobic glycolysis through IF1-mediated inhibition of ATP synthase; this process induces mild ROS that activate NF-κB pathway and Bcl-xl, preventing apoptosis. Bcl-xl, B cell lymphoma-extra large; NF-κB, nuclear factor-κB; OXPHOS, oxidative phosphorylation; ROS, reactive oxygen species. Color images are available online.
